MNXR197955: tabersonine,NADPH:oxygen oxidoreductase (16-hydroxylating)

Reaction: 16-Hydroxytabersonine (MNXM1371329) + NADP(+) (MNXM5) + H2O (WATER) = H(+) (MNXM1) + (-)-tabersonine (MNXM728250) + O2 (MNXM735438) + NADPH (MNXM738702)
Mass and charge balanced.
EC numbers: 1.14.13.73 (Transferred entry: 1.14.14.103)

The same reaction in each source database:
- ModelSEED rxn04086 (tabersonine,NADPH:oxygen oxidoreductase (16-hydroxylating); R05855; T11H; tabersonine 16-hydroxylase; tabersonine-11-hydroxylase): NADPH + O2 + H+ + Tabersonine = H2O + NADP + 16-Hydroxytabersonine
- ModelSEED rxn17095 (tabersonine 16-hydroxylase; 1.14.13.73-RXN.r; T11H; tabersonine,NADPH:oxygen oxidoreductase (16-hydroxylating); tabersonine-11-hydroxylase): NADPH + O2 + H+ + Tabersonine = H2O + NADP + 16-Hydroxytabersonine
